Possible Homo sapiens genes, matched automatically to the figure's text: ERVW-4, FUT3, FUS, SSB, PHB2, SIL1, RAD51

Caption: Model of RecBC complex protecting the nascent DNA in the presence of a ssDNA gap. The replicative DNA polymerase is temporarily blocked at a DNA lesion: i) when the lesion can be easily bypassed by the replicative DNA polymerase itself or by a TLS polymerase at the fork, the SSB-covered ssDNA formed by the DNA unwinding is transient and the RecBC complex is not needed for protection; ii) in the presence of a strong blocking lesion, replication restarts downstream creating a persistent SSB-covered ssDNA gap: RecBC is recruited and binds to the SSB-covered ssDNA gap by restructuring and condensing the ssDNA to protect the nascent DNA against nuclease attack. This will allow efficient lesion bypass by one of the two lesion tolerance pathways. In the absence of RecBC, ExoI can access the 3′ end of the nascent DNA (potentially with the help of a helicase) degrading the nascent DNA. This will impact lesion bypass, in particular the action of the TLS polymerases, but also the HDGR mechanism
Paper: The RecBC complex protects single-stranded DNA gaps during lesion bypass. Gaëlle Philippin, et al. Proc Natl Acad Sci U S A. 2025 Sep 10;122(37). PMC12452888, F6
Pathway figure: RecBC complex protecting the nascent DNA in the presence of a ssDNA gap
